# IGF2R-PLIN3-RAB9A complex

Organism: Homo sapiens
Source: CORUM
Cell line: in vitro
Purification: affinity chromatography technology
Reference: PMID 11359012

Rab9 bound to immobilized CI-MPR only in the presence of TIP47 in a concentration-dependent manner. Thus TIP47 formed a ternary complex linking the CI-MPR and Rab9.

Subunits (3):
- RAB9A (RAB9A, member RAS oncogene family): Ras-related protein Rab-9A
- PLIN3 (perilipin 3): Perilipin-3
- IGF2R (insulin like growth factor 2 receptor): Cation-independent mannose-6-phosphate receptor

Synonyms: RAB9-TIP47-MPRI complex
Functions: protein targeting; intracellular protein transport; protein transport; vesicle-mediated transport
